INO80 (SGD:S000003118)
GO-CAM causal activity model. Organism: Saccharomyces cerevisiae S288C.

Annotated activities:
- INO80 has ATP hydrolysis activity [direct assay: PMID 10952318]
- INO80 acts in positive regulation of transcription by RNA polymerase II [mutant phenotype: PMID 17681272]
- INO80 acts in regulation of metabolic process [direct assay: PMID 29462149]
- INO80 acts in regulation of TOR signaling [mutant phenotype: PMID 29462149]
- INO80 acts in transcription by RNA polymerase II [direct assay, mutant phenotype: PMID 10952318]
- INO80 acts in regulation of transcription by RNA polymerase II (part of cellular response to stress) [mutant phenotype: PMID 19620280]
- INO80 acts in chromatin remodeling (occurs in chromosome, centromeric region) [mutant phenotype: PMID 23207916]
- INO80 acts in telomere maintenance via recombination [genetic interaction: PMID 23390378]
- INO80 acts in DNA repair [direct assay, mutant phenotype: PMID 10952318]
- INO80 acts in nucleosome organization [mutant phenotype: PMID 41904138]
- INO80 acts in chromatin remodeling [direct assay: PMID 10952318]
- INO80 acts in subtelomeric heterochromatin formation [mutant phenotype: PMID 18258182]
Other statements:
- INO80 (part of Ino80 complex) [direct assay: PMID 10361278]